bisphenol F diglycidyl ether
Homo sapiens, Comparative Toxicogenomics Database, MeSH C423722

Bisphenol F diglycidyl ether affects the activity of protein:
- TP53 (PMID 35435491)

Interactions in context:
- bisphenol F diglycidyl ether analog binds to and results in decreased activity of AR protein (PMID 15110108)
- bisphenol F diglycidyl ether analog inhibits the reaction [Coumestrol binds to ESR1 protein] (PMID 32619634)
- bisphenol F diglycidyl ether inhibits the reaction [Coumestrol binds to ESR1 protein] (PMID 32619634)
- bisphenol F diglycidyl ether inhibits the reaction [Rosiglitazone results in increased activity of PPARG protein] (PMID 30138673)
